TP53 (tumor protein p53) (part 1 of 2)
Signalling relations curated in SPIKE. Organism: Homo sapiens.

- Member of: p53*/MDM2 (complex)
- Upstream: ATF3 inhibits (-) the regulation of TP53 by MDM2 by physical interaction, acting on TP53 [Yan 2005, PMID 15933712]
- Upstream: MYCN activates (+) TP53 by transcription regulation [Chen 2010, PMID 20145147]
- Upstream: ATM/NBN activates (+) TP53 by phosphorylation
- Upstream: MAPKAPK5 activates (+) TP53 by phosphorylation [Sun 2007, PMID 17254968] [Karnoub 2008, PMID 18568040]
- Upstream: ATM/NBS1 activates (+) TP53. PMID: 15024084ATM phosphorylates p53 in case of DNA double-strand breaks.ATR phosphorylates p53 in case of other types of DNA damages.PMID: 15140942E2F1 stimulates ATM to phosphorylate p53 (and Chk2)PMID: 15140942(ref REACTOME)PMID: 9843217PMID: 9733515PMID: 9733514 Generated from Curie catalysis re132_c_s727 and reaction () [Khanna 1998, PMID 9843217] [Calzone 2008, PMID 18319725] [Banin 1998, PMID 9733514] [Canman 1998, PMID 9733515]
- Upstream: CHEK2 activates (+) TP53. PMID: 15024084PMID: 15140942 Generated from Curie catalysis re135_c_s377 and reaction (re135) [Calzone 2008, PMID 18319725] [Banin 1998, PMID 9733514] [Khanna 1998, PMID 9843217] [Bartek 2003, PMID 12781359] [Canman 1998, PMID 9733515]
- Upstream: HIPK2 activates (+) TP53 by phosphorylation [Dauth 2007, PMID 17332358]
- Upstream: PP2A activates (+) TP53 by dephosphorylation. dephosphorylation of p53 at Thr55 by B56g-PP2A as an important event occurring after DNA damage, promoting p53 activation [Shouse 2011, PMID 21460856] [Li 2007, PMID 17245430]
- Upstream: SMG1 activates (+) TP53 by phosphorylation [Gehen 2008, PMID 18332866]
- Upstream: CHEK1 activates (+) TP53 by phosphorylation. PMID: 15024084PMID: 15140942 Generated from Curie catalysis re135_c_s392 and reaction (re135) [Craig 2003, PMID 12897801] [Bartek 2003, PMID 12781359] [Calzone 2008, PMID 18319725]
- Upstream: SNCB inhibits (-) TP53 [da Costa 2003, PMID 12867415]
- Upstream: TP53 activates (+) TP53 by transcription regulation. Automated transfer [Riley 2008, PMID 18431400]
- Upstream: SWI/SNF activates (+) TP53 [Lee 2002, PMID 11950834]
- Upstream: DYRK2 activates (+) TP53 by phosphorylation. DYRK2 as a novel Ser46 kinase Taira, N., Nihira, K., Yamaguchi, T., Miki, Y., and Yoshida, K. (2007). Mol. Cell 25, 725738. [Shmueli 2007, PMID 17386256]
- Upstream: HIF1A activates (+) TP53 by physical interaction [Hubert 2006, PMID 16882692]
- Upstream: MIR504 inhibits (-) TP53 by mrna stability [Wan 2011, PMID 21741842] [Hu 2010, PMID 20542001]
- Upstream: MIR125B1 inhibits (-) TP53 by mrna stability [Wan 2011, PMID 21741842] [Hu 2010, PMID 20542001]
- Upstream: MIR125B2 inhibits (-) TP53 by mrna stability [Hu 2010, PMID 20542001] [Wan 2011, PMID 21741842]
- Upstream: SMYD2 inhibits (-) TP53 by methylation [Abu-Farha 2008, PMID 18065756]
- Upstream: COP1 inhibits (-) TP53 by ubiquitination [Dornan 2004, PMID 15492238]
- Upstream: BCL6 inhibits (-) TP53 by transcription regulation [Phan 2004, PMID 15577913]
- Upstream: SSBP1 activates (+) TP53 by physical interaction [Wong 2009, PMID 19066201]
- Upstream: DDB1-2-CUL4A inhibits (-) TP53 by ubiquitination [Stoyanova 2009, PMID 19923893]
- Upstream: PTTG1 inhibits (-) TP53 by physical interaction [Bernal 2002, PMID 12355087]
- Upstream: DDX5 activates (+) the regulation of CDKN1A by TP53 by transcription regulation, acting on TP53 [Bates 2005, PMID 15660129]
- Upstream: PRKDC activates (+) TP53. Extracted automatically from Kegg XML filespath:hsa04110 [Zhang 2009, PMID 19398950]
- Upstream: EP300 activates (+) TP53 by acetylation. Extracted automatically from Kegg XML filespath:hsa04110 [Pedeux 2005, PMID 16024799] [Bernardi 2008, PMID 18931695] [Gaub 2010, PMID 20094059]
- Upstream: SETD7 activates (+) TP53 by methylation [Chuikov 2004, PMID 15525938]
- Upstream: BCL2 inhibits (-) TP53. Extracted automatically from Kegg XML filespath:hsa04210
- Upstream: KAT5 activates (+) TP53 by acetylation [Lochhead 2006, PMID 17188038]
- Upstream: APEX1 activates (+) the regulation of CDKN1A by TP53 by transcription regulation, acting on TP53 [Yuan 2009, PMID 18786561]
- Upstream: HDAC1 inhibits (-) TP53 by deacetylation [Luo 2000, PMID 11099047] [Ito 2002, PMID 12426395]
- Upstream: EP300 inhibits (-) TP53 by ubiquitination [Shi 2009, PMID 19805293]
- Upstream: JMY-EP300 activates (+) the regulation of BAX by TP53 by transcription regulation, acting on TP53 [Shikama 1999, PMID 10518217]
- Upstream: HNRNPK activates (+) TP53 by transcription regulation. In response to DNA damage, p53 and hnRNP K are recruited to the promoters of p53-responsive genes in a mutually dependent manner. [Moumen 2005, PMID 16360036]
- Upstream: ERCC6 inhibits (-) TP53 by physical interaction. Turogh competing with the eo300 coactivator of p53 on the same site of interaction [Frontini 2009, PMID 19221478] [Filippi 2008, PMID 18784753]
- Upstream: E2F1 activates (+) TP53 by physical interaction [Hsieh 2002, PMID 11739724]
- Upstream: ELAVL1 activates (+) TP53 by translational regulation [Tong 2009, PMID 18680106] [Zhao 2008, PMID 18519672] [Gorospe 2003, PMID 12963828]
- Upstream: NOLC1 activates (+) the regulation of MDM2 by TP53 by transcription regulation, acting on TP53 [Hwang 2009, PMID 19541936]
- Upstream: KDM1A inhibits (-) TP53 by demethylation [Lan 2009, PMID 19381457]
- Upstream: PIN1 activates (+) TP53 [Mantovani 2007, PMID 17906639]
- Upstream: KDM1A inhibits (-) the regulation of TP53 by TP53BP1 by demethylation, acting on TP53 [Huang 2007, PMID 17805299]
- Upstream: MTA2 inhibits (-) TP53 [Luo 2000, PMID 11099047]
- Upstream: MDM4 inhibits (-) TP53 by physical interaction [Kawai 2003, PMID 12963717]
- Upstream: GTSE1 inhibits (-) TP53 [Monte 2003, PMID 12750368]
- Upstream: MSL2 regulates (effect not stated) TP53 by ubiquitination [Bitomsky 2009, PMID 19788416]
- Upstream: CK2 activates (+) TP53 by phosphorylation [Bibby 2005, PMID 15951851]
- Upstream: SIRT1 inhibits (-) TP53 by deacetylation [Kim 2007, PMID 17964266]
- Upstream: ATR activates (+) TP53 by phosphorylation. Ser15 Ser18 (Tomimatsu 2007) [Tomimatsu 2007, PMID 17272272] [Khanna 1998, PMID 9843217] [Canman 1998, PMID 9733515] [Banin 1998, PMID 9733514]
- Upstream: MDM2 inhibits (-) TP53 by physical interaction [Zhang 2009, PMID 19579266] [Poyurovsky 2010, PMID 20639885] [Maya 2001, PMID 11331603]
- Upstream: CHEK2 inhibits (-) the regulation of TP53 by MDM2 by phosphorylation, acting on TP53. Phosphorylation on p53-Ser20 [Hirao A 2000, PMID 10710310]
- Upstream: APEX1 activates (+) TP53 by physical interaction [Lukosz 2009, PMID 19737086] [Vascotto 2009, PMID 19180539]
- Upstream: ATM activates (+) TP53 by phosphorylation. Ser15 [Khanna 1998, PMID 9843217] [Canman 1998, PMID 9733515] [Matsuoka 2007, PMID 17525332] [Banin 1998, PMID 9733514]
- Upstream: AMPK activates (+) TP53 by phosphorylation [Jones 2005, PMID 15866171]
- Upstream: NuA4 activates (+) TP53 [Sims 2008, PMID 18784729]
- Upstream: PPM1D activates (+) TP53 by dephosphorylation [Lu 2005, PMID 15870257]
- Upstream: ARF-MDM2 activates (+) TP53 by indirect [Sherr 2006, PMID 16915296]
- Upstream: BLM activates (+) TP53 by physical interaction [Restle 2005, PMID 15806145]
- Upstream: SOD1 activates (+) TP53. Extracted automatically from Kegg XML filespath:hsa05030
- Upstream: PP2A inhibits (-) TP53 by dephosphorylation. Ser46 dephosphorylation [Mi 2009, PMID 19139122]
- Upstream: NFIA regulates (effect not stated) TP53 by transcription regulation [Furlong 1996, PMID 8816507] [Qin 2002, PMID 12145335]
- Upstream: p38 activates (+) TP53 by phosphorylation [She QB 2000, PMID 10781582]
- Upstream: CSNK1A1 activates (+) TP53 by phosphorylation [Alsheich-Bartok 2008, PMID 18246126]
- Upstream: AURKA inhibits (-) TP53 by phosphorylation [Fu 2007, PMID 17259342]
- Upstream: TP53BP1 activates (+) TP53 by physical interaction [Chen 2007, PMID 17634560]
- Upstream: EGR1 activates (+) TP53 by transcription regulation [Thiel G 2002, PMID 12384981]
- Upstream: GNL3 inhibits (-) TP53 by physical interaction [Tsai 2002, PMID 12464630] [Liu 2010, PMID 20664182]
- Upstream: USP7 activates (+) TP53 by deubiqitination [Birks 2008, PMID 18375498] [Hollstein 2010, PMID 19918835]
- Upstream: TP53BP2 activates (+) TP53 by physical interaction [Liu 2005, PMID 16139958]
- Upstream: PPP1R13L inhibits (-) TP53 by physical interaction [Bergamaschi 2003, PMID 12524540] [Chen 2010, PMID 21192816] [Mantovani 2007, PMID 17906639]
- Upstream: PPP1R13B activates (+) TP53 by physical interaction [Liu 2005, PMID 16139958]
- Upstream: HUWE1 inhibits (-) TP53 by ubiquitination [Hollstein 2010, PMID 19918835]
- Upstream: RCHY1 inhibits (-) TP53 by ubiquitination [Hollstein 2010, PMID 19918835]
- Upstream: WRAP53 activates (+) TP53 by mrna stability [Hollstein 2010, PMID 19918835] [Farnebo 2009, PMID 19571673] [Mahmoudi 2009, PMID 19250907]
- Upstream: HOXA5 activates (+) TP53 by transcription regulation [Hollstein 2010, PMID 19918835]
- Upstream: HTATIP2 activates (+) TP53 [Zhao 2008, PMID 18519672]
- Upstream: JNK activates (+) TP53 by phosphorylation [Buschmann 2001, PMID 11283254]
- Upstream: ERK activates (+) TP53 by phosphorylation [She QB 2000, PMID 10781582]
- Downstream: TP53 activates (+) MIR34B by transcription regulation [He 2007, PMID 17554337]
- Downstream: TP53 activates (+) MIR34A by transcription regulation [He 2007, PMID 17554337]
- Downstream: TP53 activates (+) MIR34C by transcription regulation [He 2007, PMID 17554337]
- Downstream: TP53 inhibits (-) PRC1 by transcription regulation [Li 2004, PMID 15531928]
- Downstream: TP53 activates (+) MCL1 by proteolytic processing [Guo 2002, PMID 11832478]
- Downstream: TP53 activates (+) DAPK1 by transcription regulation [Martoriati 2005, PMID 15608685]
- Downstream: TP53 activates (+) Apoptosis by indirect [Gottlieb 1998, PMID 10101801]
- Downstream: TP53 activates (+) AIFM2 by transcription regulation [Funk 1992, PMID 1588974]
- Downstream: TP53 inhibits (-) ANLN by transcription regulation [el-Deiry 1992, PMID 1301998]
- Downstream: TP53 inhibits (-) ABCB1 by transcription regulation. Zhao, R. et al. Analysis of p53-regulated gene expression patterns using oligonucleotide arrays. Genes Dev. 14, 981@?993 (2000). [Zhao 2000, PMID 10783169]
- Downstream: TP53 activates (+) ACTA2 by transcription regulation [Feng 2007, PMID 17409411]
- Downstream: TP53 activates (+) ARID3A by transcription regulation. Automated transfer [Riley 2008, PMID 18431400]
- Downstream: TP53 activates (+) ADGRB1 by transcription regulation. Automated transfer [Riley 2008, PMID 18431400]
- Downstream: TP53 inhibits (-) APC by transcription regulation. Investigators also found that phosphorylation of the  Ser15 and Ser392 residues conferred p53 activation of  the adenomatosis polyposis coli (APC) gene, whereas  non-phosphorylated p53 served as a repressor of APC. [Riley 2008, PMID 18431400]
- Downstream: TP53 activates (+) APC by transcription regulation. Investigators also found that phosphorylation of the  Ser15 and Ser392 residues conferred p53 activation of  the adenomatosis polyposis coli (APC) gene, whereas  non-phosphorylated p53 served as a repressor of APC. [Riley 2008, PMID 18431400]
- Downstream: TP53 inhibits (-) DNMT1 by transcription regulation. Automated transfer [Riley 2008, PMID 18431400]
- Downstream: TP53 activates (+) EGFR by transcription regulation. Automated transfer [Riley 2008, PMID 18431400]
- Downstream: TP53 activates (+) EPHA2 by transcription regulation. Automated transfer [Riley 2008, PMID 18431400]
- Downstream: TP53 activates (+) EDN2 by transcription regulation. Automated transfer [Riley 2008, PMID 18431400]
- Downstream: TP53 activates (+) EEF1A1 by transcription regulation. Automated transfer [Riley 2008, PMID 18431400]
- Downstream: TP53 activates (+) HTT by transcription regulation. Automated transfer [Riley 2008, PMID 18431400]
- Downstream: TP53 activates (+) GPX1 by transcription regulation. Automated transfer [Riley 2008, PMID 18431400]
- Downstream: TP53 activates (+) GML by transcription regulation. Automated transfer [Riley 2008, PMID 18431400]
- Downstream: TP53 activates (+) FANCC by transcription regulation. Automated transfer [Riley 2008, PMID 18431400]
- Downstream: TP53 activates (+) HGF by transcription regulation. Automated transfer [Riley 2008, PMID 18431400]
- Downstream: TP53 activates (+) BDKRB2 by transcription regulation. Automated transfer [Riley 2008, PMID 18431400]
- Downstream: TP53 activates (+) BID by transcription regulation [Riley 2008, PMID 18431400] [Sax 2002, PMID 12402042]
- Downstream: TP53 activates (+) BCL2L14 by transcription regulation. Automated transfer [Riley 2008, PMID 18431400]
- Downstream: TP53 activates (+) CCNK by transcription regulation. Automated transfer [Riley 2008, PMID 18431400]
- Downstream: TP53 activates (+) CASP6 by transcription regulation [MacLachlan 2002, PMID 12089322] [Riley 2008, PMID 18431400]
- Downstream: TP53 activates (+) CASP10 by transcription regulation [Rikhof 2003, PMID 14688482]
- Downstream: TP53 activates (+) CASP1 by transcription regulation. Automated transfer [Riley 2008, PMID 18431400]
- Downstream: TP53 activates (+) RGCC by transcription regulation. Automated transfer [Riley 2008, PMID 18431400]
- Downstream: TP53 activates (+) BNIP3L by transcription regulation. Automated transfer [Riley 2008, PMID 18431400]
- Downstream: TP53 inhibits (-) BIRC5 by transcription regulation. Automated transfer [Hoffman 2002, PMID 11714700]
- Downstream: TP53 activates (+) CD82 by transcription regulation. Automated transfer [Riley 2008, PMID 18431400]
- Downstream: TP53 inhibits (-) CDC25C by transcription regulation. Automated transfer [Riley 2008, PMID 18431400]
- Downstream: TP53 activates (+) CHMP4C by transcription regulation. Automated transfer [Riley 2008, PMID 18431400]
- Downstream: TP53 activates (+) COL18A1 by transcription regulation. Automated transfer [Riley 2008, PMID 18431400]
- Downstream: TP53 activates (+) DKK1 by transcription regulation. Automated transfer [Riley 2008, PMID 18431400]
- Downstream: TP53 activates (+) DDR1 by transcription regulation. Automated transfer [Riley 2008, PMID 18431400]
- Downstream: TP53 activates (+) CTSD by transcription regulation. Automated transfer [Riley 2008, PMID 18431400]
- Downstream: TP53 inhibits (-) CRYZ by transcription regulation. Automated transfer [Riley 2008, PMID 18431400]
- Downstream: TP53 activates (+) DDIT4 by transcription regulation. Automated transfer [Riley 2008, PMID 18431400]
- Downstream: TP53 activates (+) CX3CL1 by transcription regulation. Automated transfer [Riley 2008, PMID 18431400]
- Downstream: TP53 activates (+) Sestrins by transcription regulation [Budanov 2004, PMID 15105503]
- Downstream: TP53 activates (+) FDXR by transcription regulation [Liu 2002, PMID 12370809]
- Downstream: TP53 activates (+) TIGAR by transcription regulation [Bensaad 2006, PMID 16839880]
- Downstream: TP53 inhibits (-) BCL2 by transcription regulation [Wu 2001, PMID 11313951] [Bourgarel-Rey 2009, PMID 19555669] [Miyashita 1994, PMID 8205530]
- Downstream: TP53 activates (+) TYRP1 by transcription regulation [Riley 2008, PMID 18431400]
- Downstream: TP53 inhibits (-) UBD by transcription regulation [Riley 2008, PMID 18431400]
- Downstream: TP53 activates (+) VCAN by transcription regulation [Riley 2008, PMID 18431400]
- Downstream: TP53 activates (+) VDR by transcription regulation [Riley 2008, PMID 18431400]
- Downstream: TP53 activates (+) TRIAP1 by transcription regulation [Riley 2008, PMID 18431400]
- Downstream: TP53 activates (+) TRIM22 by transcription regulation [Riley 2008, PMID 18431400]
- Downstream: TP53 activates (+) TSC2 by transcription regulation [Riley 2008, PMID 18431400]
- Downstream: TP53 inhibits (-) TRPM2 by transcription regulation [Riley 2008, PMID 18431400]
- Downstream: TP53 inhibits (-) PLK2 by transcription regulation. Automated transfer [Riley 2008, PMID 18431400]
- Downstream: TP53 activates (+) PLAGL1 by transcription regulation. Automated transfer [Riley 2008, PMID 18431400]
- Downstream: TP53 activates (+) ODC1 by transcription regulation. Automated transfer [Riley 2008, PMID 18431400]
- Downstream: TP53 inhibits (-) NOS3 by transcription regulation. Automated transfer [Riley 2008, PMID 18431400]
- Downstream: TP53 activates (+) PERP by transcription regulation. Automated transfer [Riley 2008, PMID 18431400]
- Downstream: TP53 activates (+) P2RX6 by transcription regulation. Automated transfer [Riley 2008, PMID 18431400]
- Downstream: TP53 activates (+) MMP2 by transcription regulation. Automated transfer [Riley 2008, PMID 18431400]
- Downstream: TP53 activates (+) MET by transcription regulation. Automated transfer [Riley 2008, PMID 18431400]
- Downstream: TP53 activates (+) NLRC4 by transcription regulation. Automated transfer [Riley 2008, PMID 18431400]
- Downstream: TP53 activates (+) NDRG1 by transcription regulation. Automated transfer [Riley 2008, PMID 18431400]
- Downstream: TP53 activates (+) RB1 by transcription regulation. Automated transfer [Riley 2008, PMID 18431400]
- Downstream: TP53 activates (+) RABGGTA by transcription regulation. Automated transfer [Riley 2008, PMID 18431400]
- Downstream: TP53 activates (+) PYCARD by transcription regulation. Automated transfer [Riley 2008, PMID 18431400]
- Downstream: TP53 inhibits (-) PTK2 by transcription regulation. Automated transfer [Riley 2008, PMID 18431400]
- Downstream: TP53 activates (+) PTEN by transcription regulation. Automated transfer [Riley 2008, PMID 18431400]
- Downstream: TP53 activates (+) PRKAB1 by transcription regulation. Automated transfer [Riley 2008, PMID 18431400]
- Downstream: TP53 activates (+) PRDM1 by transcription regulation. Automated transfer [Riley 2008, PMID 18431400]
- Downstream: TP53 activates (+) PPM1J by transcription regulation. Automated transfer [Riley 2008, PMID 18431400]
- Downstream: TP53 activates (+) PML by transcription regulation. Automated transfer [Riley 2008, PMID 18431400]
- Downstream: TP53 activates (+) PLK3 by transcription regulation. Automated transfer [Riley 2008, PMID 18431400]
- Downstream: TP53 activates (+) SERPINE1 by transcription regulation. Automated transfer [Riley 2008, PMID 18431400]
- Downstream: TP53 activates (+) SERPINB5 by transcription regulation. Automated transfer [Riley 2008, PMID 18431400]
- Downstream: TP53 activates (+) SFN by transcription regulation. Automated transfer [Riley 2008, PMID 18431400]
- Downstream: TP53 activates (+) SESN1 by transcription regulation. Automated transfer [Riley 2008, PMID 18431400]
- Downstream: TP53 activates (+) RPS27L by transcription regulation. Automated transfer [Riley 2008, PMID 18431400]
- Downstream: TP53 activates (+) COP1 by transcription regulation. Automated transfer [Riley 2008, PMID 18431400]
- Downstream: TP53 regulates (effect not stated) SCARA3 by transcription regulation. Automated transfer [Riley 2008, PMID 18431400]
- Downstream: TP53 activates (+) S100A2 by transcription regulation. Automated transfer [Riley 2008, PMID 18431400]
- Downstream: TP53 activates (+) SCN3B by transcription regulation. Automated transfer [Riley 2008, PMID 18431400]
- Downstream: TP53 inhibits (-) SCD by transcription regulation. Automated transfer [Riley 2008, PMID 18431400]
- Downstream: TP53 activates (+) TP73 by transcription regulation [Riley 2008, PMID 18431400]
- Downstream: TP53 activates (+) TP63 by transcription regulation [Riley 2008, PMID 18431400]
- Downstream: TP53 activates (+) TP53 by transcription regulation. Automated transfer [Riley 2008, PMID 18431400]
- Downstream: TP53 activates (+) STEAP3 by transcription regulation. Automated transfer [Riley 2008, PMID 18431400]
- Downstream: TP53 inhibits (-) SLC38A2 by transcription regulation. Automated transfer [Riley 2008, PMID 18431400]
- Downstream: TP53 activates (+) SH2D1A by transcription regulation. Automated transfer [Riley 2008, PMID 18431400]